CPD-841 (cpd25247) in ModelSEED biochemistry

formula C7H11NO9PR, charge -2; SMILES *C(=O)N[C@H]1[C@@H](O)[C@H](O)[C@@H](COP(=O)([O-])[O-])O[C@@H]1O

Synonyms: an N-acyl-alpha-D-mannosamine 6-phosphate

MetaCyc CPD-841

Formed in:
- CPD-1062 <=> CPD-841 (rxn18980, EC 5.1.3.9)
- ATP + CPD-1109 <=> ADP + H+ + CPD-841 (rxn20233, EC 2.7.1.60)
Consumed in:
- H2O + Phosphoenolpyruvate + CPD-841 <=> Phosphate + CPD-624 (rxn18931, EC 2.5.1.57)